Protein: FERMT3 (FERM domain containing kindlin 3)
Species: Homo sapiens
Database: PhosphoSitePlus regulatory sites
Protein type: Cell adhesion
UniProt: Q86UX7

Modified sites with a known effect (2):
- T482 phosphorylation: AFLSLQRtGSGGPGN | domain FERM_M | function: activity, induced | process: cell motility, induced; cell adhesion, induced | note: integrin activation, adhesion and spreading | PMID 25609252
- S484 phosphorylation: LSLQRTGsGGPGNHP | domain FERM_M | function: activity, induced; molecular association, regulation; protein conformation | process: cell motility, induced; cell adhesion, induced | protein binding: ICAM1 (induced) | note: induces integrin activation; integrin activation, adhesion and spreading | PMID 25609252; 32730588
